One subsystem of OptFlux repository model iCyn731, a genome-scale metabolic model of an organism that the file does not name: 6 reactions and 7 genes.
The model file names no subsystems; reactions are grouped by the subsystem or pathway that their identifiers have in BiGG, VMH, KEGG or MetaCyc, so a group may be only a fragment of its pathway.

- H+ + Glucose-1-phosphate + TTP -> PPi + dTDPglucose in the cytosol. dTTP:alpha-D-glucose-1-phosphate thymidylyltransferase (EC 2.7.7.24), encoded by Cyan7425_4297.
- dTDPglucose -> H2O + dTDP-4-oxo-6-deoxy-D-glucose in the cytosol. dTDPglucose 4,6-hydro-lyase (EC 4.2.1.46), encoded by (Cyan7425_3291) or (Cyan7425_4298).
- dTDP-4-oxo-6-deoxy-D-glucose <-> dTDP-4-oxo-L-rhamnose in the cytosol. dTDP-4-dehydro-6-deoxy-D-glucose 3,5-epimerase (EC 5.1.3.13), encoded by Cyan7425_4295.
- NADP + dTDP-rhamnose <-> H+ + NADPH + dTDP-4-oxo-L-rhamnose in the cytosol. dTDP-6-deoxy-L-mannose:NADP+ 4-oxidoreductase (EC 1.1.1.133), encoded by Cyan7425_4296.
- ATP + D-Glucose -> ADP + D-glucose-6-phosphate in the cytosol. Hexokinase (EC 2.7.1.2), encoded by Cyan7425_0624.
- H2O + Inositol 3-phosphate -> H+ + Phosphate + L-Inositol in the cytosol. 1D-myo-Inositol 3-phosphate phosphahydrolase (EC 3.1.3.25), encoded by Cyan7425_3902.

Genes: Cyan7425_4297, Cyan7425_0624, Cyan7425_3291, Cyan7425_4298, Cyan7425_4295, Cyan7425_4296, Cyan7425_3902

Subsystem: Streptomycin biosynthesis